Organism: Clostridium botulinum (strain Okra / Type B1)

Sub-pathway: AMP from IMP
Step 1 of 2: Adenylosuccinate synthetase, gene purA (CLD_0858), UniProt B1IHP2, EC 6.3.4.4
  IMP + L-aspartate + GTP = N(6)-(1,2-dicarboxyethyl)-AMP + GDP + phosphate + 2 H(+) [RHEA:15753]
  Cofactors: Mg(2+)
  Location: Cytoplasm
  Function: Plays an important role in the de novo pathway of purine nucleotide biosynthesis. Catalyzes the first committed step in the biosynthesis of AMP from IMP.
  Evidence for the pathway: by sequence model

Pathway: AMP biosynthesis via de novo pathway (purine metabolism) in Clostridium botulinum (strain Okra / Type B1).
